Organism: Homo sapiens

Regulation collected from pathway and interaction resources:
WEE1 (Wee1-like protein kinase) inhibits [this gene product] [SIGNOR; PMID 33450002]
Signalling regulators without a cited paper, each acts on [this gene product]: CHEK1 [HPRD, PhosphoSite, iPTMnet]
CDC5L (Cell division cycle 5-like protein) induces transcription of [this gene product] [ARACNe-GTEx, TRRUST, DoRothEA confidence D; PMID 11544257]
E2F4 (Transcription factor E2F4) regulates transcription of [this gene product] [HTRIdb; PMID 17531812]
Phosphorylation at Ser119 by CHEK1 [HPRD, PhosphoSite]
Binding partners, no direction known: BCAS2 [HINT, IntAct, SPIKE; PMID 17353931, 20176811, 33961781, 36867703, 17145710]; CDC5L [BioGRID, HINT, HPRD, IntAct, Lit-BM-17, SPIKE; PMID 14576297, 11544257, 17353931, 20176811, 20467437, 33961781, 36867703, 11101529, 17145710]; PRPF19 [HINT, IntAct, SPIKE; PMID 17353931, 33961781, 35271311, 36867703, 20176811, 17145710]

Intercellular roles and location: intracellular

Target: PLRG1
Identifier: O43660
Protein name: Pleiotropic regulator 1